Developmental Lineage of Mammary Stem Cells

Organism: Homo sapiens
Source: Reactome R-HSA-9938206

Part of: Developmental Lineages of the Mammary Gland

During embryonic development in mammals, mammary stem cells (MaSCs) are derived from embryonic non-neural surface ectoderm (Nakanoh et al. 2024, reviewed in Donovan and Cascella 2022). Embryonic ectodermal cells first produce epithelial cells of the mammary ridge in humans, which likely correspond to epithelial cells of the mammary placode in mice. However, as intermediary cell states during human mammary gland development have not been immunohistochemically characterized, and as direct extrapolation from findings in mouse may not be justified (reviewed in Gusterson and Stein 2012), only non-neural surface ectoderm cells and MaSCs have been included in this lineage and the intermediary states will be included as the data becomes available.
MaSCs have been studied in detail in mouse development, and have been much less characterized in humans. In the mouse, MaSCs are defined as those cells that are able to generate a functional mammary gland when transplanted in vivo (Shackleton et al. 2006; Stingl et al. 2006), but there is evidence that expression of certain markers in mouse MaSCs changes during different stages of mammary gland morphogenesis e.g. during pregnancy (Desgrosellier et al. 2014). Most data available on human MaSCs is derived from adult stem-like cells in human mammary glands that are able to differentiate in vitro into both myoepithelial and ductal (luminal) epithelial cells and thus are also known as mammary bipotent progenitors (MBiPs). It is uncertain how much these adult human MaSCs/MBiPs differ from embryonic and fetal MaSCs. Multiple reports agree on MaSCs residing within the basal epithelial cell subpopulation in both humans and mice, but the definitive list of markers that can be used to isolate pure MaSCs from within the basal epithelial subset has not been defined (reviewed in Phillips and Kuperwasser 2014).
Mouse MaSCs are first apparent in mammary placodes. Lef1 (Lymphoid Enhancer Binding Factor 1) is a transcription factor that binds to beta-catenin (Ctnnb1) after activation by Wnt/β-catenin signaling. The Lef1:Ctnnb1 complex plays a critical role in controlling the transcription of genes involved in mouse mammary placode formation by driving epithelial cell proliferation and differentiation during the early stages of mammary gland development (reviewed in Lindvall et al. 2007). WNT ligand Wnt10b plays an important role in the embryonic stages of mouse mammary gland development, including placode and bud formation (reviewed in Watson and Khaled 2020, Slepicka et al. 2021). Besides Wnt10b, Wnt6 and Wnt10a are also implicated in mouse mammary bud formation (reviewed in McNally and Stein 2017). Wnt4 plays a role in mouse mammary gland development during puberty and pregnancy (reviewed in Slepicka et al. 2021). Wnt4 expression is regulated by progesterone, as it is expressed in progesterone receptor-positive cells (reviewed in Tanos et al. 2012), and it acts as a paracrine mediator of progesterone signaling in the mammary gland (reviewed in McNally and Stein 2017). FGF signaling also plays a role in mammary placode formation, in particular Fgf10-mediated activation of Fgfr2b (reviewed in Mailleux et al. 2002, McNally and Stein 2017), but the FGF receptor Fgfr1 and ligands Fgf4, Fgf8, Fgf7, and Fgf17 are also expressed in the developing placode (reviewed in McNally and Stein 2017). Other signaling pathways studied in mouse that contribute to development of mammary glands and maintenance and differentiation of MaSC include Hedgehog signaling (reviewed in Lewis and Veltmaat 2004), NOTCH signaling (Bouras et al. 2008, reviewed in Edwards and Brennan 2021), and estrogen and progesterone signaling (Feng et al. 2007, reviewed in Tanos et al. 2012). The involvement of FGF10 in generation and maintenance of MaSCs appears to be conserved in humans (Qu et al. 2017, Ortiz et al. 2024).
In normal adult human breast epithelium, mammary stem cells are rare and are located in the ductal part of terminal ductal lobular units (Villadsen et al. 2007; Ginestier et al. 2007).
Recent studies indicate that the MaSC/MBiP cell population is heterogeneous, and it is likely that both early and late MaSCs exist with not completely overlapping sets of markers (Scheele et al. 2017, reviewed in Visvader and Stingl 2014 and Slepicka et al. 2021).
Evidence (PubMed): 27796946, 18371393, 33191272, 38289401, 28135720, 16395311, 18940734, 33085328, 11782400, 22426022, 17420292, 34295896, 15300011, 17873348, 16397499, 24888586, 17785410, 25482617, 33082117, 38427729, 22809143, 25117682

Steps:

Step 1. Embryonic ectoderm cell produces mammary stem cell
This cell development step describes how mammary stem cells (MaSCs) originate from embryonic non-neural surface ectoderm cells.
Embryonic ectodermal cells first produce epithelial cells of the mammary ridge in humans, which likely correspond to epithelial cells of the mammary placode in mice. However, as the cells of the mammary ridge, which appear during gestational weeks GW6 and GW7, have not been immunohistochemically characterized in humans and as direct extrapolation from findings in mouse mammary placodes may not be justified (reviewed in Gusterson and Stein 2012), this initial cell development step of the mammary cell lineages is not shown. Instead, production of MaSCs of the primary bud is depicted, as these cells have been partially immunohistochemically characterized in humans (reviewed in Gusterson and Stein 2012).
Embryonic non-neural surface ectoderm cells as the cells of origin of MaSCs
Cells of the embryonic ectoderm develop during gastrulation and line the outer surface of the developing embryo (reviewed in Donovan and Cascella 2022). It is important to distinguish between embryonic ectoderm and amniotic ectoderm, and between embryonic neural ectoderm and embryonic non-neural ectoderm (Nakanoh et al. 2024). Skin epidermis and skin adnexa, such as mammary glands, develop from non-neural embryonic ectoderm (Nakanoh et al. 2024, reviewed in Donovan and Cascella 2022). While mammary glands develop from the lateral ectoderm at the dorso-ventral boundary (reviewed in Spina and Cowin 2021), ectodermal patterning along dorso-ventral, median-lateral, and anterior-posterior axes has been poorly characterized in humans, and therefore a generic embryonic ectoderm cell is shown. As the embryonic ectoderm develops early after fertilization, before the pregnancy is usually known, but after the ethically approved window of in vitro growth of human embryos, our knowledge of growth factors that affect human embryonic ectoderm and markers of embryonic ectoderm is mostly derived from in vitro experimentation with human embryonic stem cells (hESCs) or human induced pluripotent stem cells (hiPSCs) in comparison with in vivo and in vitro studies of mouse embryonic development.
Markers of the non-neural embryonic ectoderm cell are listed in the table below (in the table, "No" means that the marker is not listed for the specified cell type while "N/A" means that the specified cell type is not annoted in the cited external marker database).
Table of markers of nonneural embryonic ectoderm cells. Marker (protein/RNA)Literature ReferenceCellMarker database – RNA/Protein (Hu et al. 2022)PanglaoDB – RNA (Franzén et al. 2019)CDH1 (protein, RNA)Leung et al. 2013 (protein, RNA: hESC-derived nonneuronal embryonic ectoderm cells);
Qu et al. 2016 (protein, RNA: hiPSC-derived embryonic surface ectoderm cells);
Britton et al. 2019 (protein, RNA: hESC-derived nonneuronal embryonic ectoderm cells);
Nakanoh et al. 2024 (RNA: hESC-derived nonneuronal embryonic ectoderm cells); NoN/ADLX5 (protein, RNA) Leung et al. 2013 (protein, RNA: hESC-derived nonneuronal embryonic ectoderm cells);
Qu et al. 2016 (protein, RNA: hiPSC-derived embryonic surface ectoderm cells);
Tyser et al. 2021 (RNA: ectoderm cell from gastrulating human embryo at GW4-5);
Nakanoh et al. 2024 (RNA: hESC-derived embryonic ectoderm cells); NoN/AGATA3 (protein, RNA) Leung et al. 2013 (protein, RNA: hESC-derived nonneuronal embryonic ectoderm cells);
Qu et al. 2016 (protein, RNA: hiPSC-derived embryonic surface ectoderm cells);
Britton et al. 2019 (protein, RNA: hESC-derived nonneuronal embryonic ectoderm cells);
Tyser et al. 2021 (RNA: ectoderm cell from gastrulating human embryo at GW4-5);
Nakanoh et al. 2024 (RNA: hESC-derived nonneuronal embryonic ectoderm cells); NoNATFAP2A (protein, RNA) Leung et al. 2013 (protein, RNA: hESC-derived nonneuronal embryonic ectoderm cells);
Qu et al. 2016 (protein, RNA: hiPSC-derived embryonic surface ectoderm cells);
Tchieu et al. 2017 (protein: hiPSC-derived nonneural ectoderm cells);
Britton et al. 2019 (protein, RNA: hESC-derived nonneuronal embryonic ectoderm cells);
Tyser et al. 2021 (RNA: ectoderm cell from gastrulating human embryo at GW4-5);
Nakanoh et al. 2024 (protein, RNA: hESC-derived nonneuronal embryonic ectoderm cells); NoNATFAP2C (protein, RNA) Qu et al. 2016 (protein, RNA: hiPSC-derived embryonic surface ectoderm cells);
Nakanoh et al. 2024 (RNA: hESC-derived nonneuronal embryonic ectoderm cells); NoNA
In Xenopus, CDH1 (E-cadherin) is required for the maintenance of ectoderm integrity during gastrulation (Levine et al. 1994), and is first expressed in the ectoderm of late Xenopus gastrula (Choi and Gumbiner 1989, Levi et al. 1991). During mouse embryonic development, CDH1 expression starts at the two cell-stage and is maintained in the embryonic ectoderm and definitive endoderm and their derivatives at later stages (reviewed in Huber et al. 1996). CDH1 plays an essential role during mouse gastrulation, both in ensuring proper cell adhesion and participating in signal transduction (Basilicata et al. 2016). Two CDH1 molecules expressed on basolateral membranes of neighboring cells form a homotypic trans-homodimer, a central complex in adherens junctions of polarized epithelia (reviewed in Zhang et al. 2023).
DLX5 is a homeobox transcription factor that regulates other transcription factors involved in tissue morphogenesis (reviewed in Tan and Testa 2021). Besides human non-neural ectoderom, DLX5 is expressed in the non-neural ectoderm of Xenopus (Luo et al. 2001), chick (Pera et al. 1999, Mc Larren et al. 2003), and mouse (Yang et al. 1998) embryos. In chick embryos, DLX5 is involved in ectodermal patterning (Pera et al. 1999, McLarren et al. 2003).
GATA3 is a zinc finger transcription factor that plays a key role in cell differentiation during development and is heavily involved in breast cancer (reviewed in Qiang et al. 2023). Besides human non-neural ectoderm, GATA3 is expressed in non-neural ectoderm in zebrafish embryos (Neave et al. 1995), Xenopus embryos (Read et al. 1998), and chick embryos (Sheng and Stern 1999).
TFAP2A and TFAP2C are AP-2 family transcription factors with a known role in ectodermal patterning and morphogenesis of ectodermal derivatives (reviewed in Eckert et al. 2005). TFAP2A and TFAP2C show an evolutionarily conserved expression in non-neural ectoderm (Mitchell et al. 1991, Hoffman et al. 2007, Li and Cornell 2007, Tchieu et al. 2017).
Development and markers of MaSCs
The human mammary glands appear as solid epithelial ingrowths into the underlying mesenchyme on both sides of the thoracic wall at the age of 5 weeks in both sexes (Kellokumpu‑Lehtinen et al. 1987). The close connections and concomitant differentiation of the human mammary bud epithelium and mesenchyme during the early embryogenesis, between the sixth and the eleventh developmental weeks, suggest that epithelio‑mesenchymal interactions play an important role in the differentiation of the human mammary glands (Kellokumpu‑Lehtinen et al. 1987). Differences between the male and female mammary epithelium or mesenchyme are not observed on the histological level during early embryonic development (Kellokumpu‑Lehtinen et al. 1987). During later stages of fetal development in animals, androgens cause the regression of the male mammary buds by acting on the mesenchymal cells, which induce the involution of the epithelial cells (reviewed in Chang et al. 2013).
Mammary stem cells (MaSCs) have been studied in detail in mouse development, and have been much less characterized in humans. Most data available on human MaSCs is derived from adult stem-like cells in human mammary glands that are able to differentiate in vitro into both myoepithelial and ductal (luminal) epithelial cells and thus are also known as mammary bipotent progenitors (MBiPs). It is uncertain how much these adult human MaSCs/MBiPs differ from embryonic and fetal MaSCs. In the mouse, MaSCs are defined as those cells that are able to generate a functional mammary gland when transplanted in vivo (Shackleton et al. 2006; Stingl et al. 2006), but there is evidence that expression of certain markers in mouse MaSCs changes during different stages of mammary gland morphogenesis e.g. during pregnancy (Desgrosellier et al. 2014). Multiple reports agree on MaSCs residing within the basal epithelial cell subpopulation in both humans and mice, but the definitive list of markers that can be used to isolate pure MaSCs from within the basal epithelial subset has not been defined (reviewed in Phillips and Kuperwasser 2014). Mouse MaSCs are first apparent in mammary placodes. Lef1 (Lymphoid Enhancer Binding Factor 1) is a transcription factor that binds to beta-catenin (Ctnnb1) after activation by Wnt/β-catenin signaling. The Lef1:Ctnnb1 complex plays a critical role in controlling the transcription of genes involved in mouse mammary placode formation by driving epithelial cell proliferation and differentiation during the early stages of mammary gland development (reviewed in Lindvall et al. 2007). WNT ligand Wnt10b plays an important role in the embryonic stages of mouse mammary gland development, including placode and bud formation (reviewed in Watson and Khaled 2020, Slepicka et al. 2021). Besides Wnt10b, Wnt6 and Wnt10a are also implicated in mouse mammary bud formation (reviewed in McNally and Stein 2017). Wnt4 plays a role in mouse mammary gland development during puberty and pregnancy (reviewed in Slepicka et al. 2021). Wnt4 expression is regulated by progesterone, as it is expressed in progesterone receptor-positive cells (reviewed in Tanos et al. 2012), and it acts as a paracrine mediator of progesterone signaling in the mammary gland (reviewed in McNally and Stein 2017). FGF signaling also plays a role in mammary placode formation, in particular Fgf10-mediated activation of Fgfr2b (reviewed in Mailleux et al. 2002, McNally and Stein 2017), but Fgfr1 and ligands Fgf4, Fgf8, Fgf7, and Fgf17 are also expressed in the developing placode (reviewed in McNally and Stein 2017). Other signaling pathways studied in mouse that contribute to development of mammary glands, maintenance and differentiation of MaSC include Hedgehog signaling (reviewed in Lewis and Veltmaat 2004), NOTCH signaling (Bouras et al. 2008, reviewed in Edwards and Brennan 2021), and estrogen and progesterone signaling (Feng et al. 2007, reviewed in Tanos et al. 2012).
FGF10 positively regulates differentiation of human induced pluripotent stem cells (hiPSCs) into MaSCs (Qu et al. 2017) and maintenance of pluripotency in mammary organoids derived from normal human breast cells (Ortiz et al. 2024).
In normal adult human breast epithelium mammary stem cells are rare and are located in the ductal part of terminal ductal lobular units (Villadsen et al. 2007; Ginestier et al. 2007).
Markers of human mammary stem cells/bipotent progenitor cells (MaSC/MBiP) are listed in the table below. Recent studies indicate that MaSC/MBiP cell population is heterogeneous, and it is likely that early and late MaSCs exist with not completely overlapping sets of markers (Scheele et al. 2017, reviewed in Visvader and Stingl 2014 and Slepicka et al. 2021).
Table of markers of mammary stem cells (MaSC)/mammary bipotent progenitor cells (MBiPs). Marker (protein/RNA)Literature ReferenceCellMarker database – RNA/Protein (Hu et al. 2022)PanglaoDB – RNA (Franzén et al. 2019)ALDH1A1 (protein)Ginestier et al. 2007 (protein: flow cytometry-sorted cells from normal adult human breasts; immunohistochemistry of normal adult human breasts); N/AN/AALDH1A3 (protein, RNA) Zhao et al. 2010 (protein: immortalized human mammary stem cells);
Thong et al. 2020 (RNA: MaSC cluster of adult human breasts by scRNA-seq);N/AN/ACD44 (protein, RNA) Lindley and Briegel 2010 (protein: human mammary epithelial cell (HMEC)-derived MaSC-like cells);
Prat et al. 2013 (protein, RNA: flow cytometry-sorted cells from normal adult human breasts);
Morel et al. 2017 (protein: flow cytometry-sorted cells from normal adult human breasts);
Thong et al. 2020 (RNA: MaSC cluster of adult human breasts by scRNA-seq); N/AN/ACDH1 (E-cadherin) (protein, RNA) Lindley and Briegel 2010 (protein, RNA: human mammary epithelial cell (HMEC)-derived MaSC-like cells);
Zhao et al. 2010 (protein: immortalized human mammary stem cells);
Prat et al. 2013 (RNA: flow cytometry-sorted cells from normal adult human breasts); N/AN/AEPCAM (protein) Stingl et al. 2001 (protein: flow cytometry-sorted cells from normal adult human breast);
Stingl et al. 2005 (protein: flow cytometry-sorted BiP cells from normal adult human breast, but not expressed in pre-cultured BiP cells);
Villadsen et al. 2007 (protein, RNA: flow cytometry-sorted stem-like cells from normal adult human breast);
Bachelard et al. 2010 (protein; flow cytometry-sorted stem-like cells from normal adult human breast);
Mukhopadhyay et al. 2013 (protein: immortalized human stem/progenitor cells derived from mammary epithelial cells - MECs);
Phillips et al. 2014 (protein, RNA: MaSCs derived from immortalized human breast epithelial cell line MCF10A in 3D culture);
Morel et al. 2017 (protein: flow cytometry-sorted cells from normal adult human breasts); N/AN/AERBB2 (protein, RNA) Stingl et al. 2001 (protein: flow cytometry-sorted cells from normal adult human breast);
Stingl et al. 2005 (protein: flow cytometry-sorted BiP cells from normal adult human breast);
Prat et al. 2013 (RNA: flow cytometry-sorted cells from normal adult human breasts);
Phillips et al. 2014 ( RNA: MaSCs derived from immortalized human breast epithelial cell line MCF10A in 3D culture); N/AN/AITGA6 (CD49f) (protein, RNA) Stingl et al. 2001 (protein: flow cytometry-sorted cells from normal adult human breast);
Stingl et al. 2005 (protein: flow cytometry-sorted BiP cells from normal adult human breast);
Villadsen et al. 2007 (protein: flow cytometry-sorted stem-like cells from normal adult human breast);
Zhao et al. 2010 (protein: immortalized human mammary stem cells);
Hilton et al. 2012 (protein: flow cytometry-sorted MBiPs from normal adult human breasts);
Mukhopadhyay et al. 2013 (protein: immortalized human stem/progenitor cells derived from mammary epithelial cells - MECs);
Prat et al. 2013 (RNA: flow cytometry-sorted cells from normal adult human breasts);
Phillips et al. 2014 (protein: MaSCs derived from immortalized human breast epithelial cell line MCF10A in 3D culture);
Morel et al. 2017 (protein: flow cytometry-sorted cells from normal adult human breasts);
Prasad et al. 2019 (protein: flow cytometry-sorted stem-like cells from normal adult human breast);
Thong et al. 2020 (RNA: MaSC cluster of adult human breasts by scRNA-seq); N/AN/AITGB1 (CD29) (protein, RNA) Prat et al. 2013 (RNA: flow cytometry-sorted cells from normal adult human breasts);
Zhao et al. 2010 (protein: immortalized human mammary stem cells); N/AN/AKRT5 (protein, RNA) Boecker et al. 2002 (protein: normal adult human mammary tissue);
Böcker et al. 2002 (protein: normal adult human mammary tissue);
Villadsen et al. 2007 (protein: flow cytometry-sorted stem-like cells from normal adult human breast);
Zhao et al. 2010 (protein: immortalized human mammary stem cells);
Hilton et al. 2012 (protein: flow cytometry-sorted MBiPs from normal adult human breasts);
Mukhopadhyay et al. 2013 (protein: immortalized human stem/progenitor cells derived from mammary epithelial cells - MECs);
Prat et al. 2013 (protein: flow cytometry-sorted cells from normal adult human breasts);
Morel et al. 2017 (protein: flow cytometry-sorted MaSC-like cells from normal adult human breasts); N/AN/AKRT17 (RNA) Prat et al. 2013 (RNA: flow cytometry-sorted cells from normal adult human breasts);
Phillips et al. 2014 (RNA: MaSCs derived from immortalized human breast epithelial cell line MCF10A in 3D culture); N/AN/ATP63 (p63) Zhao et al. 2010 (protein: immortalized human mammary stem cells);
Hilton et al. 2012 (protein: flow cytometry-sorted MBiPs from normal adult human breasts); N/AN/A
ALDH1A1 (also known as ALDH1 or Aldehyde dehydrogenase 1A1) and ALDH1A3 (also known as ALDH6 or Retinaldehyde dehydrogenase 3) belong to the ALDH family of cytosolic NADP+-dependent dehydrogenases that catalyze the irreversible oxidation of a various endogenous and exogenous aldehydes to their corresponding carboxylic acids (reviewed in Tomita et al. 2016). The ALDH1 subfamily has three main isotypes, ALDH1A1, ALDH1A2 and ALDH1A3, and is a marker of normal tissue stem cells and cancer stem cells (reviewed in Tomita et al. 2016). ALDH1 catalytic activity, which plays an important role in oxidation of retinal to retinoic acid (RA), is mainly attributed to ALDH1A1 (reviewed in Tomita et al. 2016). Both ALDH1A1 and ALDH1A3 are expressed in human breast tissue (reviewed in Tomita et al. 2016). The study by Prat et al. 2013 did not detect increased ALDH1A1 transcript levels in MaSC/MBiPs compared to other mammary gland cell types.
CD44 is a transmembrane glycoprotein that is a common component of the stem cell niche and exists in a range of alternative splicing-generated isoforms (reviewed in Williams et al. 2013). CD44 modulates signal transduction in the stem cell niche through interactions with hyaluronan, extracellular matrix molecules and growth factors and their cognate receptor tyrosine kinases, thus regulating adhesion, differentiation, homing and migration of stem cells (reviewed in Williams et al. 2013).
CDH1 (E-cadherin) mRNA was reported to be significantly enriched in MaSCs/MBiPs isolated from normal human adult breast tissue (Prat et al. 2013), but a study using human mammary epithelial cell (HMEC)-derived MaSC-like cells implied that the stem-like phenotype is associated with reduction in CDH1 mRNA and protein levels, although CDH1 expression is still detectable (Lindley and Briegel 2010). Reduction in CDH1 levels observed in the study by Lindley and Briegel 2010 could be an artefact of upregulation of TGF-beta signaling and activation of wound healing- and EMT-related transcription factors that are known negative regulators of CDH1 gene expression (Phillips et al. 2014, see below).
EPCAM (Epithelial cell adhesion molecule) is expressed on a subset of normal epithelial cells, including human and mouse embryonic stem cells (ESCs), where it is necessary for the maintenance of pluripotency and self-renewal (reviewed in Imrich et al. 2012). EPCAM is overexpressed on malignant cells from a variety of cancers, the expression being particularly high on the surface of tumor initiating cells (reviewed in Imrich et al. 2012). EPCAM is a glycosylated protein with a function in homophilic cell adhesion (reviewed in Imrich et al. 2012). EPCAM undergoes gamma-secretase-mediated cleavage, releasing its intracellular domain that can translocate to the nucleus and participate in WNT signaling-regulated transcription by associating with CTNNB1 (beta-catenin), LEF1, and FHL2 (reviewed in Imrich et al. 2012). EPCAM levels are higher in luminal progenitors than in BiPs (Villadsen et al. 2007). In some studies, MaSC cells are considered to be EPCAM negative and positive for ITGA6 (CD49f) (Prat et al. 2013, Martin Carli et al. 2020) or to express low-levels of EPCAM (Bachelard-Cascales et al. 2010).
ERBB2 is a receptor tyrosine kinase of the EGFR subfamily that does not bind a ligand but forms heterodimers with other ligand-binding members of the EGFR subfamily, EGFR, ERBB3, and ERBB4 (reviewed in Korkaya and Wicha 2013). ERBB2 plays an important role in the stemness maintenance of both normal mammary stem cells and breast cancer stem cells, and also in the normal breast development and breast carcinogenesis (reviewed in Korkaya and Wicha 2013, Pupa et al. 2021).
ITGA6 (alpha6-integrin, also known as CD49f) is part of a stemness signature found on the plasma membrane of more than 30 stem cell populations, particularly in complex with ITGB1 (beta1-integrin, also known as CD29) and ITGB4 (beta4-integrin) (reviewed in Zhou et al. 2018). The heterodimer of ITGA6 and ITGB1 serves as a cellular receptor for laminin, which may play a role in anchoring of stem cells to their niches (reviewed in Zhou et al. 2018). High levels of ITGA6 and ITGB1 are expressed on MaSCs (reviewed in Zhou et al. 2018). In breast cancer tumor-initiating cells, ITGA6 and ITGB1 were shown to promote self-renewal (reviewed in Zhou et al. 2018).
Keratins are the largest group of intermediate filaments, primarily expressed in epithelial tissues and integumentary appendages, including mammary glands (reviewed in Toivola et al. 2015). In humans, there are 54 keratin-coding genes, divided into type I (KRT9-KRT40) and type II (KRT1-KRT8, KRT71-KRT86) subfamilies (reviewed in Toivola et al. 2015). Keratins form obligate heterodimers/heteropolymers with preferential dimerization partners varying between different cell types and developmental stages (reviewed in Toivola et al. 2015). Keratins expressed in normal breast tissue include KRT5, KRT7, KRT8, KRT14, KRT15, KRT17, KRT18, and KRT19 (Böcker et al. 2002). While KRT6 is sometimes reported to be expressed in normal breast tissue and MaSCs/MBiPs (Villadsen et al. 2007, Zhao et al. 2010, Morel et al. 2017), it has been reported that some antibodies used for immunohistochemistry cross-react with KRT5 and KRT6, and that KRT5 but not KRT6 is expressed in normal breast (Böcker et al. 2002, Boecker et al. 2002). While multiple studies reported KRT5 as a marker of MaSCs, initially based on the existence of rare cells that are positive for KRT5 but negative for luminal cell keratins KRT8 and KRT18, a study by Clarke et al. 2004 showed that this might be an artefact of paraffin embedding, because immunostaining of frozen breast tissue sections shows that all KRT5-positive cells expressed at least low levels of KRT8 and KRT18. KRT14 is detectable in MaSCs at protein (Villadsen et al. 2007, Zhao et al. 2010, Hilton et al. 2012, Prat et al. 2013, Morel et al. 2017) and mRNA (Hilton et al. 2012, Prat et al. 2013) levels, but detailed analyses have shown that only a small percentage of MaSC express KRT14 (Stingl et al. 2001, Ginestier et al. 2007) or it is undetectable (Phillips et al. 2014). MaSCs positive for KRT14 may represent later stage MaSCs, in the process of committing to the myoepithelial lineage. KRT17 transcript has been reported to be specific to MaSCs (Prat et al. 2013, Phillips et al. 2014).
TP63 is a p53 family member with six different splicing isoforms. The two main splicing isoform groups differ in the presence of the N-terminal transactivation (TA) domain and are named TAp63 (group of longer splicing isoforms with the TA domain) and deltaNp63 (group of shorter splicing isoforms with no TA domain) (reviewed in Crum and McKeon 2010). Within each group, there are three splicing isoforms that differ in their C-termini, alpha, beta, and gamma, with alpha having the longest and gamma the shortest C-terminus, so that the six isoforms are TAp63alpha, TAp63beta, TAp63gamma, deltaNp63alpha, deltaNp63beta, and deltaNp63gamma (reviewed in Crum and McKeon 2010). Translation of the TAp63 isoforms appears to be restricted primarily to the female-derived germ cell populations in humans (reviewed in Crum and McKeon 2010). deltaNp63 isoforms are highly expressed in basal cells, immature squamous epithelium, and epithelial stem cells (reviewed in Crum and McKeon 2010). Due to unavailability of antibodies that can distinguish between alpha, beta, and gamma isoforms, the knowledge about protein expression of different deltaNp63 isoforms is limited, but the analysis of transcripts shows that deltaNp63alpha is the dominant isoform (reviewed in Crum and McKeon 2010). deltaNp63alpha is therefore annotated as a marker of MaSCs.
MME (Neprilysin, also known as Membrane metalloendopeptidase, Enkephalinase or CD10) is a zinc-dependent metalloendoprotease that inactivates a number of signaling peptides and is implicated in stem cell niche maintenance in various normal tissues, including mammary glands, but also in cancer (reviewed in Maguer-Satta et al. 2011). MME has been reported to be expressed in MaSC by several studies at protein (Stingl et al. 2005, Bachelard-Cascales et al. 2010, Morel et al. 2017) and mRNA levels (Prat et al. 2013). Based on the fact that MME is not expressed in the primary bud during human fetal development (Jolicoeur et al. 2003) and that the majority of studies consider it to be a marker of mature myoepithelial cells of the mammary gland (Jolicoeur et al. 2003, Ginestier et al. 2007, Zhao et al. 2010, Hilton et al. 2012, Mukhopadhyay et al. 2013), MME is not included as a MaSC marker.
Potential MaSC markers that are not yet corroborated by enough data to be annotated include CLDN4, CLDN7, OCLN, PROM1 (CD133), SNAI2 (SLUG), TWIST1, TWIST2 and ZEB1.
CLDN4, CLDN7, and OCLN mRNAs were reported to be significantly enriched in MaSCs/MBiPs isolated from normal human adult breast tissue (Prat et al. 2013).
PROM1 (CD133) mRNA was reported to be significantly enriched in MaSCs/MBiPs isolated from normal human adult breast tissue (Prat et al. 2013) but other studies identify PROM1 as a marker of mammary luminal progenitors (Stingl et al. 2005, Hilton et al. 2012), and mature luminal cells (Stingl et al. 2005).
Several transcription factors regulated by TGF-beta signaling and implicated in epithelial-to-mesenchymal (EMT) transition, namely SNAI2, TWIST1, TWIST2, and ZEB1, a transcription factor regulated by TGF-beta signaling, has been identified as highly expressed at the mRNA (Prat et al. 2013) and protein (Morel et al. 2017) levels in MaSCs-like cells isolated from adult human breast. Based on human (Lim et al. 2010, Phillips et al. 2014) and mouse (Guo et al. 2012) studies (reviewed in Phillips and Kuperwasser 2014) SNAI2 is thought to promote stemness of MaSCs by repressing genes associated with the luminal phenotype. However, due to the role SNAI2, TWIST1, TWIST2, and ZEB1 play in EMT and wound healing, which raises the possibility that their upregulation could be the artefact of isolation or culture conditions that increase TGF-beta signaling (Lindley and Briegel 2010), they will be annotated as MaSC markers if more data becomes available.
SOX family transcription factors Sox9 (Guo et al. 2012), Sox10 (Guo et al. 2012, Dravis et al. 2018), and Sox11 (Lim et al. 2010) are implicated in mouse MaSC stemness maintenance. SOX10 is also implicated in stem-like features in human breast cancer (Dravis et al. 2018). These SOX transcription factors will be annotated as human MaSC markers if more data becomes available.
Reaction: embryonic non-neural surface ectoderm cell => MaSC/BiP
Positive regulators: FGF10 [extracellular region]
Evidence (PubMed): 20346151, 18371393, 22385965, 16420676, 11782400, 12065684, 11599044, 1989904, 17420292, 8939663, 33472760, 38045551, 28886367, 7600966, 25599598, 33082117, 22580007, 3605662, 34638263, 31519692, 32457901, 27217206, 10495290, 26783961, 33085328, 18940734, 12812786, 9763476, 37726118, 23740771, 34295896, 30992305, 29720266, 14708733, 38427729, 22809143, 2015791, 7547465, 34789876, 38289401, 28394329, 15886886, 17258188, 20506111, 2472408, 24936451, 20078223, 17873348, 16397499, 21425402, 20660721, 23643939, 20691661, 30174241, 24124521, 27796946, 33191272, 22647938, 28135720, 16395311, 12434415, 24162158, 9834186, 9727832, 23782840, 22426022, 33216249, 15300011, 24888586, 23598979, 27550649, 25482617, 17785410, 28132888, 15376255, 17724731, 25117682, 34203994, 11519870
Leads on, in another pathway, to: Mammary stem cell produces myoepithelial/basal progenitor (in Developmental Lineage of Mammary Gland Myoepithelial Cells); Mammary stem cell produces hormone receptor positive luminal progenitor cell (in Developmental Lineage of Mammary Gland Luminal Epithelial Cells); Mammary stem cell produces hormone receptor negative luminal progenitor cell (in Developmental Lineage of Mammary Gland Luminal Epithelial Cells)

Participating genes (1): FGF10